MIBiG BGC0003000: Indigoidine

Organism: Streptomyces lavendulae  subsp. lavendulae (NCBI taxon 396772)
Biosynthetic class: NRPS, Type I (release by macrolactamization (2 glutamates condense and cyclize followed by a spontaneous oxidation to dimerize))
Locus: KJ396772.2, positions 93052-96903. Evidence linking the locus to the compound: Heterologous expression [doi:10.1038/s41467-020-19171-4, doi:10.1074/jbc.M611319200, doi:10.1016/j.celrep.2023.113087, doi:10.1016/j.pep.2023.106317, doi:10.1186/s12934-018-1045-1, doi:10.1016/j.ymben.2012.04.002]; Enzymatic assays [doi:10.1021/jacs.0c04328, doi:10.1021/acssynbio.2c00658, doi:10.1016/j.bmcl.2019.126820, doi:10.1002/prot.26448, doi:10.1007/s10529-020-02972-4]; Gene expression correlated with compound production [doi:10.1074/jbc.M611319200]
Annotation: completeness complete, quality high, entry pending.

Compounds
- Indigoidine: C10H8N4O4, 248.0546 Da; SMILES C1=C(C(=O)NC(=O)C1=N)C2=C(NC(=O)C(=C2)N)O; structure evidence: NMR [doi:10.1074/jbc.m611319200]; Mass spectrometry [doi:10.1074/jbc.m611319200]; Total synthesis [doi:10.1021/jacs.0c04328]; database ids npatlas:NPA020291

Note this is on a plasmid

Genes, in cluster order
- bpsA (ACK77757.2; 1283 aa, + strand): blue-pigment indigoidine synthetase BpsA. predicted role: biosynthetic; domain order AMP-binding - PCP

References: doi:10.1038/s41467-020-19171-4, doi:10.1074/jbc.M611319200, doi:10.1016/j.celrep.2023.113087, doi:10.1016/j.pep.2023.106317, doi:10.1186/s12934-018-1045-1, doi:10.1016/j.ymben.2012.04.002, doi:10.1021/jacs.0c04328, doi:10.1021/acssynbio.2c00658, doi:10.1016/j.bmcl.2019.126820, doi:10.1002/prot.26448, doi:10.1007/s10529-020-02972-4, doi:10.1074/jbc.m611319200